tars1 (ZFIN:ZDB-GENE-041010-218)
Organism: Danio rerio
Type: Gene Ontology causal activity model

Annotated activities:
- tars1 acts causally upstream of or within vasculature development [PMID 26271225]
- tars1 acts causally upstream of or within regulation of sprouting angiogenesis [PMID 26821951]
- tars1 acts causally upstream of or within branching involved in blood vessel morphogenesis [PMID 26993167]